EC 3.4.21.12: alpha-lytic endopeptidase (BRENDA)
Reaction: preferential cleavage: Ala-/-, Val-/- in bacterial cell walls, elastin and other proteins
Class: Hydrolases > Acting on peptide bonds (peptidases) > Serine endopeptidases
Synonyms: alpha-lytic proteinase, alpha-lytic protease, Mycobacterium sorangium alpha-lytic proteinase, Myxobacter 495 alpha-lytic proteinase, proteinase, Myxobacter alpha-lytic, proteinase, Mycobacterium sorangium alpha-lytic, Myxobacter alpha-lytic proteinase, ALP, Alpha-lytic endopeptidase, alphaLP, protein L5, bacteriolytic protease L5

Protein:
- Lysobacter enzymogenes, unidentified myxobacterium, unidentified myxobacterium 495, Lysobacter sp., Lysobacter enzymogenes 495 [Bone 1987, Fujinaga 1985, Bachovchin 1981, delBaere 1979, Davis 1998, Sohl 1997, Mace 1995, Bone 1991, Ivanov 2002, Cunningham 2002, Derman 2000, Ota 2001, Muranova 2004, Haddad 2005, Salimi 2010, Meyer 2014]
- 495; unidentified myxobacterium, unidentified myxobacterium 495 [Brayer 1979, Olson 1970]
- M497-1; Achromobacter lyticus, Achromobacter lyticus M497-1 [Li 1997]
- alpB (D2K8B4) (VKM B-1576); Lysobacter sp. XL1 [Kudryakova 2018]
- alpha-LP (P00778); Lysobacter enzymogenes [Fuhrmann 2004, Fuhrmann 2006, Qasim 2006, Deng 2009]

Reaction and mechanism:
- preferential cleavage: Ala-/-, Val-/- in bacterial cell walls, elastin and other proteins (the specificity mechanism of the enzyme is influenced by dynamic motion around the S1 binding pocket in addition to the static structural characteristics); Lysobacter enzymogenes [Ota 2001]

Substrates and products:
- carbonyl end of small residues as Val, Ser, Val; unidentified myxobacterium, unidentified myxobacterium 495 [Brayer 1979]
- oligopeptides on the carbonyl side of amino acids with short neutral aliphatic side-chains; Lysobacter enzymogenes [Fujinaga 1985]
- preferential cleavage of bonds adjacent to L-alanine; unidentified myxobacterium, unidentified myxobacterium 495 [Olson 1970]
- Abz-Ala-Ala-Phe-4-nitroanilide + H2O -> Abz-Ala-Ala-Phe + 4-nitroaniline; Lysobacter sp. XL1 [Kudryakova 2018]
- acetyl-Ala-Pro-Ala-4-nitroanilide + H2O -> ?; Lysobacter enzymogenes [Haddad 2005]
- casein + H2O -> ?; unidentified myxobacterium, unidentified myxobacterium 495 [Olson 1970]
- Elastin + H2O -> ?; unidentified myxobacterium, unidentified myxobacterium 495 [Olson 1970]
- insulin + H2O -> ?; unidentified myxobacterium, unidentified myxobacterium 495 [Olson 1970]
- N-succinyl-L-Ala-L-Ala-L-Ala 4-nitroanilide + H2O -> N-succinyl-L-Ala-L-Ala-L-Ala + 4-nitroaniline; Lysobacter enzymogenes, Lysobacter enzymogenes 495 [Meyer 2014]
- peptidoglycan + H2O -> ?; Achromobacter lyticus, Achromobacter lyticus M497-1 [Li 1997]
- Staphylococcus aureus peptidoglycan + H2O -> ? (the enzyme possesses a Gly-Gly endopeptidase activity with respect to staphylococcal peptidoglycan and an amidase that manifests an N-acetylmuramoyl-L-Ala amidase activity with respect to this substrate); Lysobacter sp. XL1 [Kudryakova 2018]
- succinyl-Ala-Ala-Pro-Ala-4-nitroanilide + H2O -> succinyl-Ala-Ala-Pro-Ala + 4-nitroaniline (high activity with wild-type enzyme and mutant enzyme M190A); Lysobacter enzymogenes [Ota 2001]
- succinyl-Ala-Ala-Pro-Ala-4-nitroanilide -> ?; Lysobacter enzymogenes [Ivanov 2002]
- succinyl-Ala-Ala-Pro-Leu-4-nitroanilide + H2O -> succinyl-Ala-Ala-Pro-Leu + 4-nitroaniline (weak activity with wild-type enzyme, high activity with mutant enzyme M190A); Lysobacter enzymogenes [Ota 2001]
- succinyl-Ala-Ala-Pro-Phe-4-nitroanilide + H2O -> succinyl-Ala-Ala-Pro-Phe + 4-nitroaniline (weak activity with wild-type enzyme, high activity with mutant enzyme M190A); Lysobacter enzymogenes [Ota 2001]
- succinyl-Ala-Ala-Pro-Val-4-nitroanilide + H2O -> succinyl-Ala-Ala-Pro-Val + 4-nitroaniline (high activity with wild-type enzyme and mutant enzyme M190A); Lysobacter enzymogenes [Ota 2001]
- succinyl-Ala-Ala-Pro-X-p-nitroanilide + H2O -> ? (X: Gly, Thr, Val, Leu, Ile, Met, Phe); Lysobacter enzymogenes [Mace 1995]
- succinyl-Ala-Pro-Ala-p-nitroanilide + H2O -> ?; Lysobacter enzymogenes [Sohl 1997, Bone 1991]
- tert-butyloxycarbonyl-Ala-p-nitrophenyl ester + H2O -> ?; Lysobacter enzymogenes [Sohl 1997]

Activators (+):
- sodium deoxycholate (196% activity in the presence of 0.1% (w/v) sodium deoxycholate); Lysobacter enzymogenes [Meyer 2014]

Inhibitors (-):
- lyophilization induces a structural change in the enzyme that is not reversed by redissolution in water. The structural change reduces the mobility of the active-site histidine residue and the catalytic activity of the enzyme. The application of mild pressure to solutions of the altered enzyme reverses the lyophilization-induced structural change and restores the mobility of the histidine residue and the enzyme's catalytic activity; Lysobacter enzymogenes [Haddad 2005]
- mechanism; Lysobacter enzymogenes [Sohl 1997]
- additional information; Lysobacter enzymogenes [Davis 1998]
- Eglin c; Lysobacter enzymogenes [Deng 2009]
- Eglin c (very effective inhibitor); Lysobacter enzymogenes [Qasim 2006]
- guanidine hydrochloride (1% residual activity in the presence of 4 mM guanidine hydrochloride); Lysobacter enzymogenes [Meyer 2014]
- methoxysuccinyl-Ala-Ala-Pro-L-boroPhe (the carboxylate of the C-terminal amino acid residue is replaced with B(OH)2. Boron-11 pure quadrupole resonance investigation indicates close to tetrahedral boron coordination in the active site of the enzyme/inhibitor complex); Lysobacter enzymogenes [Ivanov 2002]
- methoxysuccinyl-Ala-Ala-Pro-L-boroVal (the carboxylate of the C-terminal amino acid residue is replaced with B(OH)2. Boron-11 pure quadrupole resonance investigation indicates tetrahedral boron coordination in the active site of the enzyme/inhibitor complex); Lysobacter enzymogenes [Ivanov 2002]
- N-terminal 166 amino acid Pro region of alpha-lytic protease (dual role of folding and inhibition); Lysobacter enzymogenes [Sohl 1997]
- N-Tert-butyloxycarbonylalanylpropylvaline boronic acid; Lysobacter enzymogenes [Bone 1987, Davis 1998]
- SDS (42% residual activity in the presence of 1% (w/v) SDS); Lysobacter enzymogenes [Meyer 2014]
- Turkey ovomucoid third domain (OMTKY3, very weak inhibitor, different mutations in the inhibitory protein are found to affect the inhibitory effect); Lysobacter enzymogenes [Qasim 2006]
- Turkey ovomucoid third domain (Turkey Ovomucoid Third Domain (OMTKY3) inhibits the enzyme much more weakly (by about 1000000times) than eglin C. A variant of OMTKY3 with five mutations K13A/P14E/L18A/R21T/N36D inhibits 10000times more strongly than the wild type inhibitor); Lysobacter enzymogenes [Deng 2009]
- Urea (12% residual activity in the presence of 4 mM urea); Lysobacter enzymogenes [Meyer 2014]

Localisation:
- extracellular; Lysobacter enzymogenes, Lysobacter sp. [Bone 1987, Cunningham 2002, Fuhrmann 2004, Ota 2001, Muranova 2004, Qasim 2006]
- vesicle; Lysobacter sp. XL1 [Kudryakova 2018]

Source tissue:
- culture medium; Lysobacter enzymogenes, unidentified myxobacterium [Bone 1987, Brayer 1979]

Post-translational modification:
- proteolytic modification (the enzyme is synthesized with a 166 amino acid pro region that catalyzes the folding of the 198 amino acid protease into its native conformation.); Lysobacter enzymogenes [Derman 2000]
- proteolytic modification (the enzyme is synthesized with a large, two-domain pro region (Pro) that catalyzes the folding of the protease to its native conformation. In the absence of its (Pro) folding catalyst, alpha-lytic protease encounters a very large folding barrier that effectively prevents the protease from folding. The extremely high alpha-lytic protease folding barrier necessitates the presence of both the (Pro) domains); Lysobacter enzymogenes [Cunningham 2002]

Variants:
- Pro region N-domain mutants: disruption of the hydrogen bonding potentials of Y26 and E30 primarily alters Pro binding to the folding transition state as compared to binding in the initial and native state complexes; Lysobacter enzymogenes [Cunningham 2002]
- G216A (active enzyme, but production levels for the mutants with larger substitutions do decrease significantly); Lysobacter enzymogenes [Mace 1995]
- G216D (no active enzyme); Lysobacter enzymogenes [Mace 1995]
- G216F (active enzyme, but production levels for the mutants with larger substitutions do decrease significantly); Lysobacter enzymogenes [Mace 1995]
- G216G (active enzyme, but production levels for the mutants with larger substitutions do decrease significantly); Lysobacter enzymogenes [Mace 1995]
- G216H (active enzyme, but production levels for the mutants with larger substitutions do decrease significantly); Lysobacter enzymogenes [Mace 1995]
- G216I (active enzyme, but production levels for the mutants with larger substitutions do decrease significantly); Lysobacter enzymogenes [Mace 1995]
- G216K (no active enzyme); Lysobacter enzymogenes [Mace 1995]
- G216L (active enzyme, but production levels for the mutants with larger substitutions do decrease significantly); Lysobacter enzymogenes [Mace 1995]
- G216N (no active enzyme); Lysobacter enzymogenes [Mace 1995]
- G216P (no active enzyme); Lysobacter enzymogenes [Mace 1995]
- G216Q (active enzyme, but production levels for the mutants with larger substitutions do decrease significantly); Lysobacter enzymogenes [Mace 1995]
- G216R (no active enzyme); Lysobacter enzymogenes [Mace 1995]
- G216S (active enzyme, but production levels for the mutants with larger substitutions do decrease significantly); Lysobacter enzymogenes [Mace 1995]
- G216T (active enzyme, but production levels for the mutants with larger substitutions do decrease significantly); Lysobacter enzymogenes [Mace 1995]
- G216V (active enzyme, but production levels for the mutants with larger substitutions do decrease significantly); Lysobacter enzymogenes [Mace 1995]
- G216W (active enzyme, but production levels for the mutants with larger substitutions do decrease significantly); Lysobacter enzymogenes [Mace 1995]
- G216Y (active enzyme, but production levels for the mutants with larger substitutions do decrease significantly); Lysobacter enzymogenes [Mace 1995]
- M190A (active site mutant); Lysobacter enzymogenes [Meyer 2014]
- M190A (mutation broadens specificity while maintaining or increasing catalytic activity); Lysobacter enzymogenes [Ota 2001]

Molecular weight:
- 19870 Da (amino acid analysis); unidentified myxobacterium [Olson 1970]
- 19910 Da (ion-spray mass spectrometry); Achromobacter lyticus [Li 1997]

Stability:
- alpha-lytic protease can exist in two separately stable conformations with different His57 mobilities and catalytic activities; Lysobacter enzymogenes [Haddad 2005]
- kinetic stability impaired by the large, cooperative unfolding barrier plays a critical role in extending the lifetime of the protease in its harsh environment; Lysobacter enzymogenes [Fuhrmann 2004]
- lyophilization induces a structural change in the enzyme that is not reversed by redissolution in water. The structural change reduces the mobility of the active-site histidine residue and the catalytic activity of the enzyme. The application of mild pressure to solutions of the altered enzyme reverses the lyophilization-induced structural change and restores the mobility of the histidine residue and the enzyme's catalytic activity; Lysobacter enzymogenes [Haddad 2005]
- Pro N-domain both provides direct interactions with alpha-lytic protease that stabilize the folding transition state and confers stability to the Pro C-domain; Lysobacter enzymogenes [Cunningham 2002]

Crystal structure:
- crystal structure solved at 0.83 A resolution at pH 8; Lysobacter enzymogenes [Fuhrmann 2004]
- hanging drop vapor diffusion method, using 2.7 M sodium formate and 0.01 M PIPES, at pH 7.0; Lysobacter sp. XL1 [Kudryakova 2018]
- subangstrom crystallography reveals that short ionic hydrogen bonds, and not a His-Asp low-barrier hydrogen bond, stabilize the transition state in serine protease catalysis; Lysobacter enzymogenes [Fuhrmann 2006]

Cloning:
- expressed in Escherichia coli BL21(DE3) cells; Lysobacter sp. XL1 [Kudryakova 2018]
- expression of recombinant enzymes in Escherichia coli; Lysobacter enzymogenes [Mace 1995, Bone 1991]
- mutant enzyme precursor with a pro region lacking its last three amino acids: the turnover number of folding of the mutant enzyme is 1000fold lower that for the folding of the wild type enzyme. Mutant enzyme precursor with a pro region lacking its last three amino acids and two additional mutations, R102H and G134S: turnover number of folding of the mutant enzyme is 2fold higher than that of the wild-type enzyme; Lysobacter enzymogenes [Derman 2000]

Purification:
- His Trap column chromatography and Enrich S column chromatography; Lysobacter sp. XL1 [Kudryakova 2018]

Names used:
- ALP; Lysobacter enzymogenes [Deng 2009]
- alpha-lytic protease; Lysobacter enzymogenes, Lysobacter sp. XL1 [Derman 2000, Fuhrmann 2006, Haddad 2005, Salimi 2010, Meyer 2014, Kudryakova 2018]
- alpha-lytic proteinase; Lysobacter sp., Lysobacter enzymogenes [Muranova 2004, Qasim 2006, Deng 2009]
- alphaLP; Lysobacter enzymogenes [Derman 2000, Fuhrmann 2006]
- bacteriolytic protease L5; Lysobacter sp. XL1 [Kudryakova 2018]
- protein L5; Lysobacter sp. XL1 [Kudryakova 2018]

Organism:
- 495 [delBaere 1979]

References:
[Bone 1987] Bone, R.; Shenvi, A.B.; Kettner, C.A.; Agard, D.A. Serine protease mechanism: structure of an inhibitory complex of alpha-lytic protease and a tightly bound peptide boronic acid (1987), Biochemistry, 26, 7609-7614.
[Fujinaga 1985] Fujinaga, M.; delBaere, L.T.J.; Brayer, G.D.; James, M.N.G. Refined structure of alpha-lytic protease at 1.7 A resolution. Analysis of hydrogen bonding and solvent structure (1985), J. Mol. Biol., 184, 479-502.
[Bachovchin 1981] Bachovchin, W.W.; Kaiser, R.; Richards, J.H.; Roberts, J.D. Catalytic mechanism of serine proteases: reexamination of the pH dependence of the histidyl 1J13C2-H coupling constant in the catalytic triad of alpha-lytic protease (1981), Proc. Natl. Acad. Sci. USA, 78, 7323-7326.
[Brayer 1979] Brayer, G.D.; delBaere, L.T.J.; James, M.N.G. Molecular structure of the alpha-lytic protease from Myxobacter 495 at 2.8 Angstroms resolution (1979), J. Mol. Biol., 131, 743-775.
[delBaere 1979] delBaere, L.T.J.; Brayer, G.D.; James, M.N.G. Comparison of the predicted model of alpha-lytic protease with the x-ray structure (1979), Nature, 279, 165-168.
[Olson 1970] Olson, M.O.J.; Nagabhushan, N.; Dzwiniel, M.; Smillie, L.B.; Whitaker, D.R. Priaary structure of alpha-lytic protease: a bacterial homologue of the pancreatic serine proteases (1970), Nature, 228, 438-442.
[Davis 1998] Davis, J.H.; Agard, D.A. Relationship between enzyme specificity and the backbone dynamics of free and inhibited alpha-lytic protease (1998), Biochemistry, 37, 7696-7707.
[Sohl 1997] Sohl, J.L.; Shiau, A.K.; Rader, S.D.; Wilk, B.J.; Agard, D.A. Inhibition of alpha-lytic protease by pro region C-terminal steric occlusion of the active site (1997), Biochemistry, 36, 3894-3902.
[Mace 1995] Mace, J.E.; Agard, D.A. Kinetic and structural characterization of mutations of glycine 216 in alpha-lytic protease: a new target for engineering substrate specificity (1995), J. Mol. Biol., 254, 720-736.
[Bone 1991] Bone, R.; Sampson, N.S.; Bartlett, P.A.; Agard, D.A. Crystal structures of alpha-lytic protease complexes with irreversibly bound phosphonate esters (1991), Biochemistry, 30, 2263-2272.
[Li 1997] Li, S.; Norioka, S.; Sakiyama, F. Purification, staphylolytic activity, and cleavage sites of alpha-lytic protease from Achromobacter lyticus (1997), J. Biochem., 122, 772-778.
[Ivanov 2002] Ivanov, D.; Bachovchin, W.W.; Redfield, A.G. Boron-11 pure quadrupole resonance investigation of peptide boronic acid inhibitors bound to alpha-lytic protease (2002), Biochemistry, 41, 1587-1590.
[Cunningham 2002] Cunningham, E.L.; Mau, T.; Truhlar, S.M.; Agard, D.A. The pro region N-terminal domain provides specific interactions required for catalysis of alpha-lytic protease folding (2002), Biochemistry, 41, 8860-8867.
[Fuhrmann 2004] Fuhrmann, C.N.; Kelch, B.A.; Ota, N.; Agard, D.A. The 0.83 A resolution crystal structure of alpha-lytic protease reveals the detailed structure of the active site and identifies a source of conformational strain (2004), J. Mol. Biol., 338, 999-1013.
[Derman 2000] Derman, A.I.; Agard, D.A. Two energetically disparate folding pathways of alpha-lytic protease share a single transition state (2000), Nat. Struct. Biol., 7, 394-397.
[Ota 2001] Ota, N.; Agard, D.A. Enzyme specificity under dynamic control II: Principal component analysis of alpha-lytic protease using global and local solvent boundary conditions (2001), Protein Sci., 10, 1403-1414.
[Muranova 2004] Muranova, T.A.; Krasovskaya, L.A.; Tsfasman, I.M.; Stepnaya, O.A.; Kulaev, I.S. Structural investigations and identification of the extracellular bacteriolytic endopeptidase L1 from Lysobacter sp. XL1 (2004), Biochemistry, 69, 501-505.
[Fuhrmann 2006] Fuhrmann, C.N.; Daugherty, M.D.; Agard, D.A. Subangstrom crystallography reveals that short ionic hydrogen bonds, and not a His-Asp low-barrier hydrogen bond, stabilize the transition state in serine protease catalysis (2006), J. Am. Chem. Soc., 128, 9086-9102.
[Haddad 2005] Haddad, K.C.; Sudmeier, J.L.; Bachovchin, D.A.; Bachovchin, W.W. alpha-Lytic protease can exist in two separately stable conformations with different His57 mobilities and catalytic activities (2005), Proc. Natl. Acad. Sci. USA, 102, 1006-1011.
[Qasim 2006] Qasim, M.A.; Van Etten, R.L.; Yeh, T.; Saunders, C.; Ganz, P.J.; Qasim, S.; Wang, L.; Laskowski, M. Despite having a common P1 Leu, eglin C inhibits alpha-lytic proteinase a million-fold more strongly than does turkey ovomucoid third domain (2006), Biochemistry, 45, 11342-11348.
[Deng 2009] Deng, N.J.; Cieplak, P. Insights into affinity and specificity in the complexes of alpha-lytic protease and its inhibitor proteins: binding free energy from molecular dynamics simulation (2009), Phys. Chem. Chem. Phys., 11, 4968-4981.
[Salimi 2010] Salimi, N.L.; Ho, B.; Agard, D.A. Unfolding simulations reveal the mechanism of extreme unfolding cooperativity in the kinetically stable alpha-lytic protease (2010), PLoS Comput. Biol., 6, e1000689.
[Meyer 2014] Meyer, J.G.; Kim, S.; Maltby, D.A.; Ghassemian, M.; Bandeira, N.; Komives, E.A. Expanding proteome coverage with orthogonal-specificity alpha-lytic proteases (2014), Mol. Cell. Proteomics, 13, 823-835.
[Kudryakova 2018] Kudryakova, I.V.; Gabdulkhakov, A.G.; Tishchenko, S.V.; Lysanskaya, V.Y.; Suzina, N.E.; Tsfasman, I.M.; Afoshin, A.S.; Vasilyeva, N.V. Structural and functional properties of antimicrobial protein L5 of Lysobacter sp. XL1 (2018), Appl. Microbiol. Biotechnol., 102, 10043-10053 .